# DNA damage
Organism: Homo sapiens
Source: UniProt keyword, keyword

Members (430):
2, ABL1, ABRAXAS1, ACTL6A, ACTR5, ACTR8, ADPRS, AEN, AGER, AIM2, ALKBH1, ALKBH2, ALKBH3, ANKLE1, AP5S1, AP5Z1, APBB1, APEX1, APEX2, APLF, APTX, ARMT1, ASCC1, ASCC2, ASCC3, ASF1A, ATAD5, ATF2, ATM, ATMIN, ATR, ATRIP, ATRX, AUNIP, BABAM1, BABAM2, BARD1, BAZ1B, BCCIP, BLM, BOD1L1, BRAT1, BRCA1, BRCA2, BRCC3, BRD4, BRIP1, BRSK1, C1QBP, CCAR2
CCND1, CDC14B, CDC5L, CDK2, CDK7, CDK9, CENPS, CENPX, CEP164, CEP63, CETN2, CFAP410, CGAS, CHAF1A, CHAF1B, CHD1L, CHEK1, CHEK2, CINP, CIP2A, CLOCK, CLSPN, CTBP1-DT, CUL4A, CUL4B, CYREN, DCLRE1A, DCLRE1B, DCLRE1C, DDB1, DDB2, DDX11, DELE1, DNA2, DTL, DTX3L, DYNLL1, DYRK1B, E2F7, EGLN3, EID3, ELOF1, EME1, EME2, EMSY, EPC2, ERCC1, ERCC2, ERCC3, ERCC4
ERCC5, ERCC6, ERCC6L2, ERCC8, ETAA1, EXD2, EXO1, EXO5, EXOSC10, EYA1, EYA2, EYA3, EYA4, FAAP100, FAAP20, FAAP24, FAM111A, FAN1, FANCA, FANCB, FANCC, FANCD2, FANCE, FANCF, FANCG, FANCI, FANCL, FANCM, FBH1, FBXO31, FBXO6, FBXW7, FEN1, FH, FLYWCH1, FMN2, FMR1, FNIP2, FOXM1, FZR1, GADD45A, GEN1, GNB1L, GTF2H1, GTF2H2, GTF2H2C, GTF2H3, GTF2H4, GTF2H5, H2AX
HDAC10, HDGFL2, HELB, HELQ, HERC2, HIPK2, HMCES, HMGB1, HPF1, HROB, HSF1, HTATSF1, HUS1, HUWE1, IKBKE, IKBKG, INIP, INO80, INO80B, INO80C, INO80D, INO80E, INTS3, INTS7, JMY, KAT5, KAT7, KIN, LIG1, LIG3, LIG4, MACROD1, MACROD2, MAD2L2, MAPKAPK2, MBD4, MCM10, MCM8, MCM9, MCMDC2, MCRS1, MCTS1, MDC1, METTL3, MGME1, MGMT, MLH1, MLH3, MMS19, MMS22L
MORF4L1, MORF4L2, MPG, MRE11, MRNIP, MSH2, MSH3, MSH5, MSH6, MSL2, MTREX, MUS81, MUTYH, NABP1, NABP2, NBN, NEIL1, NEIL2, NEIL3, NFAT5, NFRKB, NHEJ1, NONO, NPAS2, NRDE2, NSMCE1, NSMCE2, NSMCE3, NSMCE4A, NTHL1, NUAK1, NUCKS1, OGG1, OTUB1, PAGR1, PALB2, PARG, PARK7, PARP1, PARP10, PARP2, PARP3, PARP9, PARPBP, PAXIP1, PAXX, PCLAF, PCNA, PELI1, PHF1
PIF1, PLK3, PMS1, PMS2, PNKP, POGZ, POLB, POLD1, POLD2, POLD3, POLD4, POLDIP2, POLE, POLH, POLI, POLK, POLL, POLM, POLN, POLQ, PPP5C, PRIMPOL, PRKDC, PRMT6, PRPF19, PSMD14, PSME4, PTTG1, PWWP3A, RAD1, RAD17, RAD18, RAD21, RAD23A, RAD23B, RAD50, RAD51, RAD51AP1, RAD51B, RAD51C, RAD51D, RAD52, RAD54B, RAD54L, RAD9A, RBBP4, RBBP6, RBBP8, RBX1, RECQL5
REV1, REV3L, RFWD3, RHNO1, RIF1, RNF111, RNF113A, RNF138, RNF168, RNF169, RNF8, RPA1, RPA2, RPA3, RPA4, RPS3, RRM2B, RTEL1, RUVBL1, RUVBL2, SAMHD1, SETD1A, SETD2, SETMAR, SETX, SFPQ, SFR1, SHLD1, SHLD2, SHLD3, SHPRH, SIRT4, SIRT6, SIRT7, SLF1, SLF2, SLFN11, SLX1B, SLX4, SMARCAD1, SMC1A, SMC3, SMC5, SMC6, SMCHD1, SMG1, SMUG1, SPDYA, SPIDR, SPINDOC
SPRTN, SSRP1, STK11, STK38, STUB1, SUPT16H, SWI5, SWSAP1, TANK, TAOK1, TAOK3, TDG, TDP1, TDP2, TEX15, TEX264, TFPT, TICRR, TIMELESS, TIPIN, TLK1, TLK2, TONSL, TOPBP1, TOPORS, TP53BP1, TRAF6, TRAIP, TREX2, TRIP12, TTC5, UBE2A, UBE2B, UBE2D3, UBE2N, UBE2T, UBE2W, UBQLN4, UBR5, UCHL5, UFL1, UHRF1, UIMC1, UNG, USP1, USP10, USP28, USP3, USP47, USP51
USP7, UVRAG, UVSSA, VCP, VCPIP1, WDR4, WDR48, WHR1, WRAP53, WRN, WRNIP1, XAB2, XPA, XPC, XRCC1, XRCC2, XRCC3, XRCC4, XRCC5, XRCC6, YY1, ZBTB1, ZC3H12A, ZDHHC16, ZFYVE26, ZGRF1, ZMAT3, ZNF385A, ZRANB3, ZSWIM7